Reaction: G7821-MONOMER + D-allopyranose = MONOMER0-2482
Not balanced or not checked.

The same reaction in each source database:
- ModelSEED: D-Allose + G7821-MONOMER = MONOMER0-2482

Names: RXN0-4942.c

Source identifiers: ModelSEED rxn28664
MetaNetX MNXR178434
